IRF2BP1
Organism: Homo sapiens
Identifier: Q8IU81
Protein name: Interferon regulatory factor 2-binding protein 1

Regulation collected from pathway and interaction resources:
BIRC6+RPS27A complex activates IRF2BP1 [SIGNOR; PMID 34199813]
BIRC6+UBA52 complex activates IRF2BP1 [SIGNOR; PMID 34199813]
BIRC6+UBB complex activates IRF2BP1 [SIGNOR; PMID 34199813]
BIRC6+UBC complex activates IRF2BP1 [SIGNOR; PMID 34199813]
RPS27A+UBE2A complex activates IRF2BP1 [SIGNOR; PMID 34199813]
RPS27A+UBE2B complex activates IRF2BP1 [SIGNOR; PMID 34199813]
RPS27A+UBE2C complex activates IRF2BP1 [SIGNOR; PMID 34199813]
RPS27A+UBE2D1 complex activates IRF2BP1 [SIGNOR; PMID 34199813]
RPS27A+UBE2D2 complex activates IRF2BP1 [SIGNOR; PMID 34199813]
RPS27A+UBE2D3 complex activates IRF2BP1 [SIGNOR; PMID 34199813]
RPS27A+UBE2D4 complex activates IRF2BP1 [SIGNOR; PMID 34199813]
RPS27A+UBE2E1 complex activates IRF2BP1 [SIGNOR; PMID 34199813]
RPS27A+UBE2E2 complex activates IRF2BP1 [SIGNOR; PMID 34199813]
RPS27A+UBE2E3 complex activates IRF2BP1 [SIGNOR; PMID 34199813]
RPS27A+UBE2G1 complex activates IRF2BP1 [SIGNOR; PMID 34199813]
RPS27A+UBE2G2 complex activates IRF2BP1 [SIGNOR; PMID 34199813]
RPS27A+UBE2H complex activates IRF2BP1 [SIGNOR; PMID 34199813]
RPS27A+UBE2I complex activates IRF2BP1 [SIGNOR; PMID 34199813]
RPS27A+UBE2J1 complex activates IRF2BP1 [SIGNOR; PMID 34199813]
RPS27A+UBE2J2 complex activates IRF2BP1 [SIGNOR; PMID 34199813]
RPS27A+UBE2K complex activates IRF2BP1 [SIGNOR; PMID 34199813]
RPS27A+UBE2L3 complex activates IRF2BP1 [SIGNOR; PMID 34199813]
RPS27A+UBE2L5 complex activates IRF2BP1 [SIGNOR; PMID 34199813]
RPS27A+UBE2L6 complex activates IRF2BP1 [SIGNOR; PMID 34199813]
RPS27A+UBE2M complex activates IRF2BP1 [SIGNOR; PMID 34199813]
RPS27A+UBE2N complex activates IRF2BP1 [SIGNOR; PMID 34199813]
RPS27A+UBE2NL complex activates IRF2BP1 [SIGNOR; PMID 34199813]
RPS27A+UBE2Q1 complex activates IRF2BP1 [SIGNOR; PMID 34199813]
RPS27A+UBE2Q2 complex activates IRF2BP1 [SIGNOR; PMID 34199813]
RPS27A+UBE2R2 complex activates IRF2BP1 [SIGNOR; PMID 34199813]
RPS27A+UBE2S complex activates IRF2BP1 [SIGNOR; PMID 34199813]
RPS27A+UBE2T complex activates IRF2BP1 [SIGNOR; PMID 34199813]
RPS27A+UBE2U complex activates IRF2BP1 [SIGNOR; PMID 34199813]
RPS27A+UBE2V1 complex activates IRF2BP1 [SIGNOR; PMID 34199813]
RPS27A+UBE2V2 complex activates IRF2BP1 [SIGNOR; PMID 34199813]
RPS27A+UBE2W complex activates IRF2BP1 [SIGNOR; PMID 34199813]
RPS27A+UBE2Z complex activates IRF2BP1 [SIGNOR; PMID 34199813]
UBA52+UBE2A complex activates IRF2BP1 [SIGNOR; PMID 34199813]
UBA52+UBE2B complex activates IRF2BP1 [SIGNOR; PMID 34199813]
UBA52+UBE2C complex activates IRF2BP1 [SIGNOR; PMID 34199813]
UBA52+UBE2D1 complex activates IRF2BP1 [SIGNOR; PMID 34199813]
UBA52+UBE2D2 complex activates IRF2BP1 [SIGNOR; PMID 34199813]
UBA52+UBE2D3 complex activates IRF2BP1 [SIGNOR; PMID 34199813]
UBA52+UBE2D4 complex activates IRF2BP1 [SIGNOR; PMID 34199813]
UBA52+UBE2E1 complex activates IRF2BP1 [SIGNOR; PMID 34199813]
UBA52+UBE2E2 complex activates IRF2BP1 [SIGNOR; PMID 34199813]
UBA52+UBE2E3 complex activates IRF2BP1 [SIGNOR; PMID 34199813]
UBA52+UBE2G1 complex activates IRF2BP1 [SIGNOR; PMID 34199813]
UBA52+UBE2G2 complex activates IRF2BP1 [SIGNOR; PMID 34199813]
UBA52+UBE2H complex activates IRF2BP1 [SIGNOR; PMID 34199813]
UBA52+UBE2I complex activates IRF2BP1 [SIGNOR; PMID 34199813]
UBA52+UBE2J1 complex activates IRF2BP1 [SIGNOR; PMID 34199813]
UBA52+UBE2J2 complex activates IRF2BP1 [SIGNOR; PMID 34199813]
UBA52+UBE2K complex activates IRF2BP1 [SIGNOR; PMID 34199813]
UBA52+UBE2L3 complex activates IRF2BP1 [SIGNOR; PMID 34199813]
UBA52+UBE2L5 complex activates IRF2BP1 [SIGNOR; PMID 34199813]
UBA52+UBE2L6 complex activates IRF2BP1 [SIGNOR; PMID 34199813]
UBA52+UBE2M complex activates IRF2BP1 [SIGNOR; PMID 34199813]
UBA52+UBE2N complex activates IRF2BP1 [SIGNOR; PMID 34199813]
UBA52+UBE2NL complex activates IRF2BP1 [SIGNOR; PMID 34199813]
UBA52+UBE2Q1 complex activates IRF2BP1 [SIGNOR; PMID 34199813]
UBA52+UBE2Q2 complex activates IRF2BP1 [SIGNOR; PMID 34199813]
UBA52+UBE2R2 complex activates IRF2BP1 [SIGNOR; PMID 34199813]
UBA52+UBE2S complex activates IRF2BP1 [SIGNOR; PMID 34199813]
UBA52+UBE2T complex activates IRF2BP1 [SIGNOR; PMID 34199813]
UBA52+UBE2U complex activates IRF2BP1 [SIGNOR; PMID 34199813]
UBA52+UBE2V1 complex activates IRF2BP1 [SIGNOR; PMID 34199813]
UBA52+UBE2V2 complex activates IRF2BP1 [SIGNOR; PMID 34199813]
UBA52+UBE2W complex activates IRF2BP1 [SIGNOR; PMID 34199813]
UBA52+UBE2Z complex activates IRF2BP1 [SIGNOR; PMID 34199813]
UBB+UBE2A complex activates IRF2BP1 [SIGNOR; PMID 34199813]
UBB+UBE2B complex activates IRF2BP1 [SIGNOR; PMID 34199813]
UBB+UBE2C complex activates IRF2BP1 [SIGNOR; PMID 34199813]
UBB+UBE2D1 complex activates IRF2BP1 [SIGNOR; PMID 34199813]
UBB+UBE2D2 complex activates IRF2BP1 [SIGNOR; PMID 34199813]
UBB+UBE2D3 complex activates IRF2BP1 [SIGNOR; PMID 34199813]
UBB+UBE2D4 complex activates IRF2BP1 [SIGNOR; PMID 34199813]
UBB+UBE2E1 complex activates IRF2BP1 [SIGNOR; PMID 34199813]
UBB+UBE2E2 complex activates IRF2BP1 [SIGNOR; PMID 34199813]
UBB+UBE2E3 complex activates IRF2BP1 [SIGNOR; PMID 34199813]
UBB+UBE2G1 complex activates IRF2BP1 [SIGNOR; PMID 34199813]
UBB+UBE2G2 complex activates IRF2BP1 [SIGNOR; PMID 34199813]
UBB+UBE2H complex activates IRF2BP1 [SIGNOR; PMID 34199813]
UBB+UBE2I complex activates IRF2BP1 [SIGNOR; PMID 34199813]
UBB+UBE2J1 complex activates IRF2BP1 [SIGNOR; PMID 34199813]
UBB+UBE2J2 complex activates IRF2BP1 [SIGNOR; PMID 34199813]
UBB+UBE2K complex activates IRF2BP1 [SIGNOR; PMID 34199813]
UBB+UBE2L3 complex activates IRF2BP1 [SIGNOR; PMID 34199813]
UBB+UBE2L5 complex activates IRF2BP1 [SIGNOR; PMID 34199813]
UBB+UBE2L6 complex activates IRF2BP1 [SIGNOR; PMID 34199813]
UBB+UBE2M complex activates IRF2BP1 [SIGNOR; PMID 34199813]
UBB+UBE2N complex activates IRF2BP1 [SIGNOR; PMID 34199813]
UBB+UBE2NL complex activates IRF2BP1 [SIGNOR; PMID 34199813]
UBB+UBE2Q1 complex activates IRF2BP1 [SIGNOR; PMID 34199813]
UBB+UBE2Q2 complex activates IRF2BP1 [SIGNOR; PMID 34199813]
UBB+UBE2R2 complex activates IRF2BP1 [SIGNOR; PMID 34199813]
UBB+UBE2S complex activates IRF2BP1 [SIGNOR; PMID 34199813]
UBB+UBE2T complex activates IRF2BP1 [SIGNOR; PMID 34199813]
UBB+UBE2U complex activates IRF2BP1 [SIGNOR; PMID 34199813]
UBB+UBE2V1 complex activates IRF2BP1 [SIGNOR; PMID 34199813]
UBB+UBE2V2 complex activates IRF2BP1 [SIGNOR; PMID 34199813]
UBB+UBE2W complex activates IRF2BP1 [SIGNOR; PMID 34199813]
UBB+UBE2Z complex activates IRF2BP1 [SIGNOR; PMID 34199813]
UBC+UBE2A complex activates IRF2BP1 [SIGNOR; PMID 34199813]
UBC+UBE2B complex activates IRF2BP1 [SIGNOR; PMID 34199813]
UBC+UBE2C complex activates IRF2BP1 [SIGNOR; PMID 34199813]
UBC+UBE2D1 complex activates IRF2BP1 [SIGNOR; PMID 34199813]
UBC+UBE2D2 complex activates IRF2BP1 [SIGNOR; PMID 34199813]
UBC+UBE2D3 complex activates IRF2BP1 [SIGNOR; PMID 34199813]
UBC+UBE2D4 complex activates IRF2BP1 [SIGNOR; PMID 34199813]
UBC+UBE2E1 complex activates IRF2BP1 [SIGNOR; PMID 34199813]
UBC+UBE2E2 complex activates IRF2BP1 [SIGNOR; PMID 34199813]
UBC+UBE2E3 complex activates IRF2BP1 [SIGNOR; PMID 34199813]
UBC+UBE2G1 complex activates IRF2BP1 [SIGNOR; PMID 34199813]
UBC+UBE2G2 complex activates IRF2BP1 [SIGNOR; PMID 34199813]
UBC+UBE2H complex activates IRF2BP1 [SIGNOR; PMID 34199813]
UBC+UBE2I complex activates IRF2BP1 [SIGNOR; PMID 34199813]
UBC+UBE2J1 complex activates IRF2BP1 [SIGNOR; PMID 34199813]
UBC+UBE2J2 complex activates IRF2BP1 [SIGNOR; PMID 34199813]
UBC+UBE2K complex activates IRF2BP1 [SIGNOR; PMID 34199813]
UBC+UBE2L3 complex activates IRF2BP1 [SIGNOR; PMID 34199813]
UBC+UBE2L5 complex activates IRF2BP1 [SIGNOR; PMID 34199813]
UBC+UBE2L6 complex activates IRF2BP1 [SIGNOR; PMID 34199813]
UBC+UBE2M complex activates IRF2BP1 [SIGNOR; PMID 34199813]
UBC+UBE2N complex activates IRF2BP1 [SIGNOR; PMID 34199813]
UBC+UBE2NL complex activates IRF2BP1 [SIGNOR; PMID 34199813]
UBC+UBE2Q1 complex activates IRF2BP1 [SIGNOR; PMID 34199813]
UBC+UBE2Q2 complex activates IRF2BP1 [SIGNOR; PMID 34199813]
UBC+UBE2R2 complex activates IRF2BP1 [SIGNOR; PMID 34199813]
UBC+UBE2S complex activates IRF2BP1 [SIGNOR; PMID 34199813]
UBC+UBE2T complex activates IRF2BP1 [SIGNOR; PMID 34199813]
UBC+UBE2U complex activates IRF2BP1 [SIGNOR; PMID 34199813]
UBC+UBE2V1 complex activates IRF2BP1 [SIGNOR; PMID 34199813]
UBC+UBE2V2 complex activates IRF2BP1 [SIGNOR; PMID 34199813]
UBC+UBE2W complex activates IRF2BP1 [SIGNOR; PMID 34199813]
UBC+UBE2Z complex activates IRF2BP1 [SIGNOR; PMID 34199813]
Binding partners, no direction known: JDP2 [InnateDB, SPIKE; PMID 18671972]; TGIF1 [HPRD, NetPath; PMID 18511908]

Intercellular roles and location: intracellular
NetPath pathways: Transforming growth factor beta (TGF-beta) receptor